iWS902 (BioModels MODEL2204260001)

Saccharomyces cerevisiae Genome-Scale Metabolic Model for Predicting Production of Sensory Impact Molecules under Enological Conditions
Publication: Curation and Analysis of a Saccharomyces cerevisiae Genome-Scale Metabolic Model for Predicting Production of Sensory Impact Molecules under Enological Conditions | William T. Scott, Eddy J. Smid, Richard A. Notebaart, David E. Block | Processes , 9/ 2020 , Volume 8 , Issue 9 , pages: 1195 , DOI: 10.3390/pr8091195 | Department of Chemical Engineering, University of California, Davis, CA Food Microbiology, Wageningen University & Research, Wageningen, The Netherlands Department of Viticulture and Enology, University of California, Davis, CA | One approach for elucidating strain-to-strain metabolic differences is the use of genome-scale metabolic models (GSMMs). To date GSMMs have not focused on the industrially important area of flavor production and, as such; do not cover all the pathways relevant to flavor formation in yeast. Moreover, current models for Saccharomyces cerevisiae generally focus on carbon-limited and/or aerobic systems, which is not pertinent to enological conditions. Here, we curate a GSMM (iWS902) to expand on the existing Ehrlich pathway and ester formation pathways central to aroma formation in industrial winemaking, in addition to the existing sulfur metabolism and medium-chain fatty acid (MCFA) pathways that also contribute to production of sensory impact molecules. After validating the model using experimental data, we predict key differences in metabolism for a strain (EC 1118) in two distinct growth conditions, including differences for aroma impact molecules such as acetic acid, tryptophol, and hydrogen sulfide. Additionally, we propose novel targets for metabolic engineering for aroma profile modifications employing flux variability analysis with the expanded GSMM. The model provides mechanistic insights into the key metabolic pathways underlying aroma formation during alcoholic fermentation and provides a potential framework to contribute to new strategies to optimize the aroma of wines.

Format: SBML (L3V1)

Annotations: hasProperty; Mathematical Modelling Ontology Constraint-based model